RGS10: pathway-derived functional interactions
Reactome functional interaction network. Organism: Homo sapiens.

- RGS10 acts on [activation, catalysis, same complex, shared input] GNAI1, GNAI2, GNAI3.
- RGS10 acts on [activation, same complex, shared input] GNAT3.
- RGS10 acts on [catalysis] GNAO1.